Oleuropein
KEGG compound C09794

## Properties
  Formula: C25H32O13
  Exact mass: 540.1843
  Mol weight: 540.51

## Reactions
  Oleuropein + H2O <=> Oleuropein aglycone + D-Glucose (R11942, EC 3.2.1.206)

## Classification
  Glycosides > O-glycosides > Iridoid glycosides

## Cross-references
  CAS: 32619-42-4
  PubChem: 11982
  KNApSAcK: C00003093
  NIKKAJI: J17.724E
